Isotopic labeling of U13C-Glutamine through oxidative and reductive TCA cycle, hexosamine biosynthetic pathway, and glutaminolysis
Targeted Metabolomic Methods for 13C Stable Isotope Labeling with Uniformly Labeled Glucose and Glutamine Using Liquid Chromatography-Tandem Mass Spectrometry (LC-MS/MS). Erin Q. Jennings, et al. J Proteome Res. 2025 Dec 05;24(12). PMC12704460, F2

White circles represent natural isotope (12C) carbons. Grey circles represent heavy labeled (13C) carbons. Pink circles represent heavy labeled (13C) carbons cycling through the TCA cycle via reductive carboxylation (reductive TCA). Yellow circles represent heavy carbons (13C) cycling through the oxidative TCA cycle

Text mining of the figure suggests these Homo sapiens genes: NAGK, GPI, UAP1, CS, ACLY, FH, GLS, GSS
